Protein pupylation in Xylanimonas cellulosilytica (strain DSM 15894 / JCM 12276 / CECT 5975 / KCTC 9989 / LMG 20990 / NBRC 107835 / XIL07)

Class: Protein modification

Member: Pup--protein ligase, gene pafA (Xcel_1490), UniProt D1BS28, EC 6.3.1.19
  ATP + [prokaryotic ubiquitin-like protein]-L-glutamate + [protein]-L-lysine = ADP + phosphate + N(6)-([prokaryotic ubiquitin-like protein]-gamma-L-glutamyl)-[protein]-L-lysine.
  Function: Catalyzes the covalent attachment of the prokaryotic ubiquitin-like protein modifier Pup to the proteasomal substrate proteins, thereby targeting them for proteasomal degradation. This tagging system is termed pupylation. The ligation reaction involves the side-chain carboxylate of the C-terminal glutamate of Pup and the side-chain amino group of a substrate lysine.
  Evidence for the pathway: by sequence model
